MNXR149296: N-methylcoclaurine 3'-monooxygenase

Reaction: (S)-3'-hydroxy-N-methylcoclaurine + an oxidized flavin + H2O = a reduced flavin + O2 + (S)-N-methylcoclaurine
Not balanced or not checked.
Compounds:
- (S)-3'-hydroxy-N-methylcoclaurine (MNXM1452; chebi:58010), C18H22NO4, charge 1, SMILES COC1=CC2=C(C=C1O)[C@H](CC1=CC=C(O)C(O)=C1)[NH+](C)CC2
- an oxidized flavin (MNXM729100; chebi:60531), C12H8N4O2*, charge -1, SMILES [*]N1C2=CC(C)=C(C)C=C2N=C2C(=O)[N-]C(=O)N=C21
- H2O (WATER; mnx:WATER), H2O, charge 0, SMILES [H]O[H]
- a reduced flavin (MNXM728238; chebi:62787), C12H11N4O2*, charge 0, SMILES [*]N1C2=CC(C)=C(C)C=C2NC2=C1NC(=O)NC2=O
- O2 (MNXM735438; chebi:15379), O2, charge 0, SMILES O=O
- (S)-N-methylcoclaurine (MNXM934; chebi:57993), C18H22NO3, charge 1, SMILES COC1=CC2=C(C=C1O)[C@H](CC1=CC=C(O)C=C1)[NH+](C)CC2
EC numbers: 1.14.14.102 (N-methylcoclaurine 3'-monooxygenase)

The same reaction in each source database:
- MetaCyc 1.14.13.71-RXN: (S)-N-methylcoclaurine + dioxygen + a reduced [NADPH-hemoprotein reductase] => (S)-3'-hydroxy-N-methylcoclaurine + H2O + an oxidized [NADPH-hemoprotein reductase]
